Organism: Mus musculus

Ligands in cell-cell communication lists:
Flt3lg (Fms-related tyrosine kinase 3 ligand): listed by OmniPath ligrecextra; stimulation; PMID 9651358, 15147956, 25992210, 15618475, 7505204, 21389326, 19830725, 10080542, 12681969

Receptor: Q3UEW6